EC 4.1.1.15: glutamate decarboxylase (BRENDA) (part 6 of 9)
Reaction: L-glutamate = 4-aminobutanoate + CO2

Ilg, T.; Berger, M.; Noack, S.; Rohwer, A.; Gassel, M. Glutamate decarboxylase of the parasitic arthropods Ctenocephalides felis and Rhipicephalus microplus: gene identification, cloning, expression, assay development, identification of inhibitors by high throughput screening and comparison with the orthologs (2013), Insect Biochem. Mol. Biol., 43, 162-177.
Organisms: Ctenocephalides felis, Drosophila melanogaster, Mus musculus, Rhipicephalus microplus
IC50: 0.0002 mM for 3,3'-(4H-1,2,4-triazole-3,5-diyl)bis(4-nitro-1,2,5-oxadiazole) (pH 8.0, 37°C, recombinant enzyme) [Mus musculus]; 0.0004 mM for carboxymethoxylamine (pH 8.0, 37°C, recombinant enzyme) [Drosophila melanogaster]; 0.0004 mM for 3,3'-(4H-1,2,4-triazole-3,5-diyl)bis(4-nitro-1,2,5-oxadiazole) (pH 8.0, 37°C, recombinant enzyme) [Mus musculus]; 0.0005 mM for carboxymethoxylamine (pH 8.0, 37°C, recombinant enzyme) [Mus musculus]; 0.001 mM for carboxymethoxylamine (pH 8.0, 37°C, recombinant enzyme) [Mus musculus, Ctenocephalides felis]; 0.001 mM for methyl 2-amino-3-oxo-3H-phenothiazine-1-carboxylate (pH 8.0, 37°C, recombinant enzyme) [Mus musculus]; 0.001 mM for N-[4,7-dioxo-6-(phenylamino)-4,7-dihydro-2,1,3-benzoxadiazol-5-yl]acetamide (pH 8.0, 37°C, recombinant enzyme) [Drosophila melanogaster]; 0.0011 mM for N-[4,7-dioxo-6-(phenylamino)-4,7-dihydro-2,1,3-benzoxadiazol-5-yl]acetamide (pH 8.0, 37°C, recombinant enzyme) [Ctenocephalides felis, Rhipicephalus microplus]; 0.0012 mM for N-[4,7-dioxo-6-(phenylamino)-4,7-dihydro-2,1,3-benzoxadiazol-5-yl]acetamide (pH 8.0, 37°C, recombinant enzyme) [Mus musculus]; 0.0013 mM for N-[4,7-dioxo-6-(piperidin-1-yl)-4,7-dihydro-2,1,3-benzoxadiazol-5-yl]acetamide (pH 8.0, 37°C, recombinant enzyme) [Drosophila melanogaster]; 0.0014 mM for methyl 2-amino-3-oxo-3H-phenothiazine-1-carboxylate (pH 8.0, 37°C, recombinant enzyme) [Drosophila melanogaster]; 0.0015 mM for methyl 2-amino-3-oxo-3H-phenothiazine-1-carboxylate (pH 8.0, 37°C, recombinant enzyme) [Ctenocephalides felis]; 0.0017 mM for methyl 2-amino-3-oxo-3H-phenothiazine-1-carboxylate (pH 8.0, 37°C, recombinant enzyme) [Rhipicephalus microplus]; 0.0018 mM for N-[4,7-dioxo-6-(piperidin-1-yl)-4,7-dihydro-2,1,3-benzoxadiazol-5-yl]acetamide (pH 8.0, 37°C, recombinant enzyme) [Ctenocephalides felis]; 0.002 mM for 10H-indeno[2,1-e]tetrazolo[1,5-b][1,2,4]triazin-10-one (pH 8.0, 37°C, recombinant enzyme) [Rhipicephalus microplus, Drosophila melanogaster, Mus musculus]; 0.002-4 mM for 10H-indeno[2,1-e]tetrazolo[1,5-b][1,2,4]triazin-10-one (pH 8.0, 37°C, recombinant enzyme) [Ctenocephalides felis]; 0.002-4 mM for methyl 2-amino-3-oxo-3H-phenothiazine-1-carboxylate (pH 8.0, 37°C, recombinant enzyme) [Mus musculus]; 0.0021 mM for 6,11-dioxo-5a,6,11,11a-tetrahydronaphtho[2',3':4,5][1,3]thiazolo[3,2-a]pyridin-12-ium (pH 8.0, 37°C, recombinant enzyme) [Rhipicephalus microplus]; 0.0022 mM for 6,11-dioxo-5a,6,11,11a-tetrahydronaphtho[2',3':4,5][1,3]thiazolo[3,2-a]pyridin-12-ium (pH 8.0, 37°C, recombinant enzyme) [Drosophila melanogaster]; 0.0022 mM for N-[4,7-dioxo-6-(piperidin-1-yl)-4,7-dihydro-2,1,3-benzoxadiazol-5-yl]acetamide (pH 8.0, 37°C, recombinant enzyme) [Mus musculus]; 0.0022 mM for N-[4,7-dioxo-6-(phenylamino)-4,7-dihydro-2,1,3-benzoxadiazol-5-yl]acetamide (pH 8.0, 37°C, recombinant enzyme) [Mus musculus]; 0.0023 mM for 6,11-dioxo-5a,6,11,11a-tetrahydronaphtho[2',3':4,5][1,3]thiazolo[3,2-a]pyridin-12-ium (pH 8.0, 37°C, recombinant enzyme) [Mus musculus]; 0.0023 mM for N-[4,7-dioxo-6-(piperidin-1-yl)-4,7-dihydro-2,1,3-benzoxadiazol-5-yl]acetamide (pH 8.0, 37°C, recombinant enzyme) [Rhipicephalus microplus]; 0.0026 mM for 4-[(1,4-dioxo-1,2,3,4-tetrahydronaphthalen-2-yl)sulfanyl]butanoic acid (pH 8.0, 37°C, recombinant enzyme) [Rhipicephalus microplus]; 0.0029 mM for 6,11-dioxo-5a,6,11,11a-tetrahydronaphtho[2',3':4,5][1,3]thiazolo[3,2-a]pyridin-12-ium (pH 8.0, 37°C, recombinant enzyme) [Ctenocephalides felis]; 0.0029 mM for 4-(morpholin-4-yl)naphthalene-1,2-dione (pH 8.0, 37°C, recombinant enzyme) [Mus musculus]; 0.003 mM for 4-(piperidin-1-yl)naphthalene-1,2-dione (pH 8.0, 37°C, recombinant enzyme) [Drosophila melanogaster, Mus musculus]; 0.003 mM for 4-(morpholin-4-yl)naphthalene-1,2-dione (pH 8.0, 37°C, recombinant enzyme) [Drosophila melanogaster]; 0.0033 mM for (5Z)-2-amino-5-(2-nitrobenzylidene)-1,3-thiazol-4(5H)-one (pH 8.0, 37°C, recombinant enzyme) [Drosophila melanogaster, Mus musculus]; 0.0033 mM for 5,6-dichloro-2,1,3-benzothiadiazole-4,7-diol (pH 8.0, 37°C, recombinant enzyme) [Mus musculus]
IC50: 0.0034 mM for 4-nitro-1,6-dihydrobenzo[1,2-d:3,4-d']bis[1,2,3]triazole (pH 8.0, 37°C, recombinant enzyme) [Rhipicephalus microplus]; 0.0034 mM for 4-(morpholin-4-yl)naphthalene-1,2-dione (pH 8.0, 37°C, recombinant enzyme) [Ctenocephalides felis]; 0.0037 mM for naphtho[2',3':4,5]imidazo[1,2-a]pyridine-6,11-dione (pH 8.0, 37°C, recombinant enzyme) [Drosophila melanogaster]; 0.0037 mM for (5Z)-2-amino-5-(2-nitrobenzylidene)-1,3-thiazol-4(5H)-one (pH 8.0, 37°C, recombinant enzyme) [Ctenocephalides felis]; 0.0037 mM for 5,6-dichloro-2,1,3-benzothiadiazole-4,7-diol (pH 8.0, 37°C, recombinant enzyme) [Drosophila melanogaster]; 0.0038 mM for 1,4-dioxo-1,2,3,4-tetrahydronaphthalen-2-yl 2,3,4-tri-O-acetylpentopyranoside (pH 8.0, 37°C, recombinant enzyme) [Drosophila melanogaster]; 0.0038 mM for 4-(piperidin-1-yl)naphthalene-1,2-dione (pH 8.0, 37°C, recombinant enzyme) [Ctenocephalides felis]; 0.0039 mM for naphtho[2',3':4,5]imidazo[1,2-a]pyridine-6,11-dione (pH 8.0, 37°C, recombinant enzyme) [Ctenocephalides felis]; 0.0039 mM for 4-(morpholin-4-yl)naphthalene-1,2-dione (pH 8.0, 37°C, recombinant enzyme) [Rhipicephalus microplus]; 0.004 mM for 1,4-dioxo-1,2,3,4-tetrahydronaphthalen-2-yl 2,3,4-tri-O-acetylpentopyranoside (pH 8.0, 37°C, recombinant enzyme) [Rhipicephalus microplus, Mus musculus]; 0.0041 mM for naphtho[2',3':4,5]imidazo[1,2-a]pyridine-6,11-dione (pH 8.0, 37°C, recombinant enzyme) [Mus musculus]; 0.0042 mM for 2-hydroxy-2-(2-hydroxy-6-oxocyclohex-2-en-1-yl)-1H-indene-1,3(2H)-dione (pH 8.0, 37°C, recombinant enzyme) [Mus musculus]; 0.0044 mM for N-[4,7-dioxo-6-(piperidin-1-yl)-4,7-dihydro-2,1,3-benzoxadiazol-5-yl]acetamide (pH 8.0, 37°C, recombinant enzyme) [Mus musculus]; 0.0045 mM for 9H-indeno[1,2-b][1,2,5]oxadiazolo[3,4-e]pyrazin-9-one (pH 8.0, 37°C, recombinant enzyme) [Rhipicephalus microplus]; 0.0045 mM for 4-(morpholin-4-yl)naphthalene-1,2-dione (pH 8.0, 37°C, recombinant enzyme) [Mus musculus]; 0.0047 mM for 2-hydroxy-2-(2-hydroxy-6-oxocyclohex-2-en-1-yl)-1H-indene-1,3(2H)-dione (pH 8.0, 37°C, recombinant enzyme) [Drosophila melanogaster]; 0.0047 mM for 10H-indeno[2,1-e]tetrazolo[1,5-b][1,2,4]triazin-10-one (pH 8.0, 37°C, recombinant enzyme) [Mus musculus]; 0.0047 mM for 4-(piperidin-1-yl)naphthalene-1,2-dione (pH 8.0, 37°C, recombinant enzyme) [Mus musculus]; 0.0049 mM for biphenyl-3,3'-dicarbaldehyde (pH 8.0, 37°C, recombinant enzyme) [Mus musculus]; 0.005 mM for methyl 2-[[(2-methylimidazo[1,2-a]pyridin-3-yl)carbonyl]amino]benzoate (pH 8.0, 37°C, recombinant enzyme) [Drosophila melanogaster]; 0.0051 mM for 2,4-bis[2-(4-hydroxyphenyl)propan-2-yl]phenol (pH 8.0, 37°C, recombinant enzyme) [Rhipicephalus microplus]; 0.0052 mM for 2-chloro-N-[5-([2-oxo-2-[(4-sulfamoylphenyl)amino]ethyl]sulfanyl)-1,3,4-thiadiazol-2-yl]acetamide (pH 8.0, 37°C, recombinant enzyme) [Mus musculus]; 0.0053 mM for biphenyl-3,3'-dicarbaldehyde (pH 8.0, 37°C, recombinant enzyme) [Rhipicephalus microplus]; 0.0053 mM for 1,4-dioxo-1,2,3,4-tetrahydronaphthalen-2-yl 2,3,4-tri-O-acetylpentopyranoside (pH 8.0, 37°C, recombinant enzyme) [Ctenocephalides felis]; 0.0053 mM for 5,6-dichloro-2,1,3-benzothiadiazole-4,7-diol (pH 8.0, 37°C, recombinant enzyme) [Rhipicephalus microplus]; 0.0053 mM for 4-(piperidin-1-yl)naphthalene-1,2-dione (pH 8.0, 37°C, recombinant enzyme) [Rhipicephalus microplus]; 0.0055 mM for 4-nitro-7-[[(1-phenyl-1H-tetrazol-5-yl)sulfanyl]methyl]-2,1,3-benzothiadiazole (pH 8.0, 37°C, recombinant enzyme) [Rhipicephalus microplus]; 0.0055 mM for 1-(2-nitrobenzyl)-1H-indole-3-carbaldehyde (pH 8.0, 37°C, recombinant enzyme) [Ctenocephalides felis]; 0.0056 mM for 9H-indeno[1,2-b][1,2,5]oxadiazolo[3,4-e]pyrazin-9-one (pH 8.0, 37°C, recombinant enzyme) [Ctenocephalides felis]; 0.0057 mM for 6,11-dioxo-5a,6,11,11a-tetrahydronaphtho[2',3':4,5][1,3]thiazolo[3,2-a]pyridin-12-ium (pH 8.0, 37°C, recombinant enzyme) [Mus musculus]; 0.0057 mM for (5Z)-2-amino-5-(2-nitrobenzylidene)-1,3-thiazol-4(5H)-one (pH 8.0, 37°C, recombinant enzyme) [Rhipicephalus microplus]
IC50: 0.0057 mM for 5,6-dichloro-2,1,3-benzothiadiazole-4,7-diol (pH 8.0, 37°C, recombinant enzyme) [Ctenocephalides felis]; 0.0059 mM for 5-[(E)-[[1-(2-chlorobenzyl)-1H-indol-3-yl]methylidene]amino]-1,3-dihydro-2H-benzimidazol-2-one (pH 8.0, 37°C, recombinant enzyme) [Ctenocephalides felis]; 0.006 mM for methyl 2-[[(2-methylimidazo[1,2-a]pyridin-3-yl)carbonyl]amino]benzoate (pH 8.0, 37°C, recombinant enzyme) [Rhipicephalus microplus]; 0.0062 mM for methyl 2-[[(2-methylimidazo[1,2-a]pyridin-3-yl)carbonyl]amino]benzoate (pH 8.0, 37°C, recombinant enzyme) [Ctenocephalides felis]; 0.0062 mM for biphenyl-3,3'-dicarbaldehyde (pH 8.0, 37°C, recombinant enzyme) [Ctenocephalides felis]; 0.0062 mM for 2-hydroxy-2-(2-hydroxy-6-oxocyclohex-2-en-1-yl)-1H-indene-1,3(2H)-dione (pH 8.0, 37°C, recombinant enzyme) [Ctenocephalides felis]; 0.0063 mM for biphenyl-3,3'-dicarbaldehyde (pH 8.0, 37°C, recombinant enzyme) [Drosophila melanogaster]; 0.0063 mM for 3-[(E)-(2,6-difluorobenzylidene)amino]-2-thioxo-1,3-thiazolidin-4-one (pH 8.0, 37°C, recombinant enzyme) [Rhipicephalus microplus]; 0.0063 mM for 5-[(E)-[[1-(2-chlorobenzyl)-1H-indol-3-yl]methylidene]amino]-1,3-dihydro-2H-benzimidazol-2-one (pH 8.0, 37°C, recombinant enzyme) [Rhipicephalus microplus]; 0.0064 mM for 4-[(1,4-dioxo-1,2,3,4-tetrahydronaphthalen-2-yl)sulfanyl]butanoic acid (pH 8.0, 37°C, recombinant enzyme) [Mus musculus]; 0.0064 mM for 3-[(E)-(2,6-difluorobenzylidene)amino]-2-thioxo-1,3-thiazolidin-4-one (pH 8.0, 37°C, recombinant enzyme) [Mus musculus]; 0.0065 mM for methyl 2-[[(2-methylimidazo[1,2-a]pyridin-3-yl)carbonyl]amino]benzoate (pH 8.0, 37°C, recombinant enzyme) [Mus musculus]; 0.0065 mM for 5-[(E)-[[1-(2-chlorobenzyl)-1H-indol-3-yl]methylidene]amino]-1,3-dihydro-2H-benzimidazol-2-one (pH 8.0, 37°C, recombinant enzyme) [Mus musculus]; 0.0066 mM for 5-[(E)-[[1-(2-chlorobenzyl)-1H-indol-3-yl]methylidene]amino]-1,3-dihydro-2H-benzimidazol-2-one (pH 8.0, 37°C, recombinant enzyme) [Drosophila melanogaster]; 0.0067 mM for 4-[(1,4-dioxo-1,2,3,4-tetrahydronaphthalen-2-yl)sulfanyl]butanoic acid (pH 8.0, 37°C, recombinant enzyme) [Drosophila melanogaster]; 0.0069 mM for 4-[(1,4-dioxo-1,2,3,4-tetrahydronaphthalen-2-yl)sulfanyl]butanoic acid (pH 8.0, 37°C, recombinant enzyme) [Ctenocephalides felis]; 0.0069 mM for 2-hydroxy-2-(2-hydroxy-6-oxocyclohex-2-en-1-yl)-1H-indene-1,3(2H)-dione (pH 8.0, 37°C, recombinant enzyme) [Rhipicephalus microplus]; 0.0069 mM for 1-(2-nitrobenzyl)-1H-indole-3-carbaldehyde (pH 8.0, 37°C, recombinant enzyme) [Mus musculus]; 0.0069 mM for 5-[(E)-benzylideneamino]-6-[(2-hydroxyethyl)amino]pyrimidine-2,4(1H,3H)-dione (pH 8.0, 37°C, recombinant enzyme) [Mus musculus]; 0.0072 mM for 4,4'-(phenylmethanediyl)bis[2-(4-chlorophenyl)-5-methyl-2,4-dihydro-3H-pyrazol-3-one] (pH 8.0, 37°C, recombinant enzyme) [Mus musculus]; 0.0073 mM for naphtho[2',3':4,5]imidazo[1,2-a]pyridine-6,11-dione (pH 8.0, 37°C, recombinant enzyme) [Rhipicephalus microplus]; 0.0073 mM for 2-(benzylsulfanyl)-3-(morpholin-4-yl)-2,3-dihydronaphthalene-1,4-dione (pH 8.0, 37°C, recombinant enzyme) [Mus musculus]; 0.0075 mM for 2-thioxo-3-[(E)-(3,3,5-trimethylcyclohexylidene)amino]-1,3-thiazolidin-4-one (pH 8.0, 37°C, recombinant enzyme) [Rhipicephalus microplus]; 0.0076 mM for N-(2-hydroxy-1,3-dioxo-2,3-dihydro-1H-inden-2-yl)benzamide (pH 8.0, 37°C, recombinant enzyme) [Mus musculus]; 0.0076 mM for 1-(2-nitrobenzyl)-1H-indole-3-carbaldehyde (pH 8.0, 37°C, recombinant enzyme) [Drosophila melanogaster]; 0.0077 mM for 4-nitro-1,6-dihydrobenzo[1,2-d:3,4-d']bis[1,2,3]triazole (pH 8.0, 37°C, recombinant enzyme) [Mus musculus]; 0.0077 mM for 5-[(E)-benzylideneamino]-6-[(2-hydroxyethyl)amino]pyrimidine-2,4(1H,3H)-dione (pH 8.0, 37°C, recombinant enzyme) [Drosophila melanogaster]; 0.0079 mM for 3-[(E)-(2,6-difluorobenzylidene)amino]-2-thioxo-1,3-thiazolidin-4-one (pH 8.0, 37°C, recombinant enzyme) [Mus musculus]; 0.008 mM for 1-(2-nitrobenzyl)-1H-indole-3-carbaldehyde (pH 8.0, 37°C, recombinant enzyme) [Rhipicephalus microplus]
IC50: 0.0082 mM for N-(2-hydroxy-1,3-dioxo-2,3-dihydro-1H-inden-2-yl)benzamide (pH 8.0, 37°C, recombinant enzyme) [Rhipicephalus microplus]; 0.0082 mM for 2-[(3-formyl-1H-indol-1-yl)methyl]benzonitrile (pH 8.0, 37°C, recombinant enzyme) [Ctenocephalides felis]; 0.0083 mM for 5,6-dichloro-2,1,3-benzothiadiazole-4,7-diol (pH 8.0, 37°C, recombinant enzyme) [Mus musculus]; 0.0087 mM for 2-chloro-N-[5-([2-oxo-2-[(4-sulfamoylphenyl)amino]ethyl]sulfanyl)-1,3,4-thiadiazol-2-yl]acetamide (pH 8.0, 37°C, recombinant enzyme) [Mus musculus]; 0.0087 mM for 5-[(E)-benzylideneamino]-6-[(2-hydroxyethyl)amino]pyrimidine-2,4(1H,3H)-dione (pH 8.0, 37°C, recombinant enzyme) [Ctenocephalides felis]; 0.0089 mM for 2-(benzylsulfanyl)-3-(morpholin-4-yl)-2,3-dihydronaphthalene-1,4-dione (pH 8.0, 37°C, recombinant enzyme) [Drosophila melanogaster]; 0.0089 mM for 9H-indeno[1,2-b][1,2,5]oxadiazolo[3,4-e]pyrazin-9-one (pH 8.0, 37°C, recombinant enzyme) [Drosophila melanogaster]; 0.0089 mM for 2-[(3-formyl-1H-indol-1-yl)methyl]benzonitrile (pH 8.0, 37°C, recombinant enzyme) [Mus musculus]; 0.0091 mM for N-(2-hydroxy-1,3-dioxo-2,3-dihydro-1H-inden-2-yl)benzamide (pH 8.0, 37°C, recombinant enzyme) [Ctenocephalides felis]; 0.01 mM for 2-thioxo-3-[(E)-(3,3,5-trimethylcyclohexylidene)amino]-1,3-thiazolidin-4-one (pH 8.0, 37°C, recombinant enzyme) [Mus musculus]; 0.0104 mM for 5-[(E)-benzylideneamino]-6-[(2-hydroxyethyl)amino]pyrimidine-2,4(1H,3H)-dione (pH 8.0, 37°C, recombinant enzyme) [Mus musculus, Rhipicephalus microplus]; 0.0105 mM for N-(2-hydroxy-1,3-dioxo-2,3-dihydro-1H-inden-2-yl)benzamide (pH 8.0, 37°C, recombinant enzyme) [Drosophila melanogaster]; 0.0108 mM for 2-hydroxy-2-(2-hydroxy-6-oxocyclohex-2-en-1-yl)-1H-indene-1,3(2H)-dione (pH 8.0, 37°C, recombinant enzyme) [Mus musculus]; 0.0109 mM for 3-[(E)-(2,6-difluorobenzylidene)amino]-2-thioxo-1,3-thiazolidin-4-one (pH 8.0, 37°C, recombinant enzyme) [Drosophila melanogaster]; 0.0112 mM for 4-[(1,4-dioxo-1,2,3,4-tetrahydronaphthalen-2-yl)sulfanyl]butanoic acid (pH 8.0, 37°C, recombinant enzyme) [Mus musculus]; 0.0112 mM for 2-(benzylsulfanyl)-3-(morpholin-4-yl)-2,3-dihydronaphthalene-1,4-dione (pH 8.0, 37°C, recombinant enzyme) [Rhipicephalus microplus]; 0.0115 mM for 2-(benzylsulfanyl)-3-(morpholin-4-yl)-2,3-dihydronaphthalene-1,4-dione (pH 8.0, 37°C, recombinant enzyme) [Ctenocephalides felis]; 0.012 mM for 1,4-dioxo-1,2,3,4-tetrahydronaphthalen-2-yl 2,3,4-tri-O-acetylpentopyranoside (pH 8.0, 37°C, recombinant enzyme) [Mus musculus]; 0.012 mM for 4,4'-(phenylmethanediyl)bis[2-(4-chlorophenyl)-5-methyl-2,4-dihydro-3H-pyrazol-3-one] (pH 8.0, 37°C, recombinant enzyme) [Mus musculus]; 0.0122 mM for 3-[(E)-(2,6-difluorobenzylidene)amino]-2-thioxo-1,3-thiazolidin-4-one (pH 8.0, 37°C, recombinant enzyme) [Ctenocephalides felis]; 0.0122 mM for 5-[[5-hydroxy-3-methyl-1-(4-methylphenyl)-1H-pyrazol-4-yl]methylidene]-1,3-diphenyl-2-thioxodihydropyrimidine-4,6(1H,5H)-dione (pH 8.0, 37°C, recombinant enzyme) [Drosophila melanogaster]; 0.0123 mM for (4Z,7E)-N,N'-dihydroxy-2,2-dimethyl-5,6-dihydro-2H-benzimidazole-4,7-diimine (pH 8.0, 37°C, recombinant enzyme) [Mus musculus]; 0.0125 mM for methyl 2-[[(2-methylimidazo[1,2-a]pyridin-3-yl)carbonyl]amino]benzoate (pH 8.0, 37°C, recombinant enzyme) [Mus musculus]; 0.0126 mM for 2-[(3-formyl-1H-indol-1-yl)methyl]benzonitrile (pH 8.0, 37°C, recombinant enzyme) [Mus musculus]; 0.0127 mM for 2-thioxo-3-[(E)-(3,3,5-trimethylcyclohexylidene)amino]-1,3-thiazolidin-4-one (pH 8.0, 37°C, recombinant enzyme) [Mus musculus]; 0.0129 mM for 5-[(E)-[[1-(2-chlorobenzyl)-1H-indol-3-yl]methylidene]amino]-1,3-dihydro-2H-benzimidazol-2-one (pH 8.0, 37°C, recombinant enzyme) [Mus musculus]; 0.013 mM for 4,4'-[(4-hydroxyphenyl)methanediyl]bis(2-heptyl-5-methyl-2,4-dihydro-3H-pyrazol-3-one) (pH 8.0, 37°C, recombinant enzyme) [Mus musculus]; 0.0135 mM for (4Z,7E)-N,N'-dihydroxy-2,2-dimethyl-5,6-dihydro-2H-benzimidazole-4,7-diimine (pH 8.0, 37°C, recombinant enzyme) [Rhipicephalus microplus]; 0.0138 mM for 4,4'-[(4-hydroxyphenyl)methanediyl]bis(2-heptyl-5-methyl-2,4-dihydro-3H-pyrazol-3-one) (pH 8.0, 37°C, recombinant enzyme) [Mus musculus]
IC50: 0.0138 mM for 2-[(3-formyl-1H-indol-1-yl)methyl]benzonitrile (pH 8.0, 37°C, recombinant enzyme) [Drosophila melanogaster]; 0.0139 mM for 2-thioxo-3-[(E)-(3,3,5-trimethylcyclohexylidene)amino]-1,3-thiazolidin-4-one (pH 8.0, 37°C, recombinant enzyme) [Ctenocephalides felis]; 0.014 mM for 2-thioxo-3-[(E)-(3,3,5-trimethylcyclohexylidene)amino]-1,3-thiazolidin-4-one (pH 8.0, 37°C, recombinant enzyme) [Drosophila melanogaster]; 0.014 mM for 2-[(3-formyl-1H-indol-1-yl)methyl]benzonitrile (pH 8.0, 37°C, recombinant enzyme) [Rhipicephalus microplus]; 0.0142 mM for 1-(2-nitrobenzyl)-1H-indole-3-carbaldehyde (pH 8.0, 37°C, recombinant enzyme) [Mus musculus]; 0.0143 mM for 9H-indeno[1,2-b][1,2,5]oxadiazolo[3,4-e]pyrazin-9-one (pH 8.0, 37°C, recombinant enzyme) [Mus musculus]; 0.0144 mM for 5-[[5-hydroxy-3-methyl-1-(4-methylphenyl)-1H-pyrazol-4-yl]methylidene]-1,3-diphenyl-2-thioxodihydropyrimidine-4,6(1H,5H)-dione (pH 8.0, 37°C, recombinant enzyme) [Ctenocephalides felis]; 0.0148 mM for 3,3'-(4H-1,2,4-triazole-3,5-diyl)bis(4-nitro-1,2,5-oxadiazole) (pH 8.0, 37°C, recombinant enzyme) [Rhipicephalus microplus]; 0.0149 mM for 5-[[5-hydroxy-3-methyl-1-(4-methylphenyl)-1H-pyrazol-4-yl]methylidene]-1,3-diphenyl-2-thioxodihydropyrimidine-4,6(1H,5H)-dione (pH 8.0, 37°C, recombinant enzyme) [Rhipicephalus microplus]; 0.0162 mM for 2-chloro-N-[5-([2-oxo-2-[(4-sulfamoylphenyl)amino]ethyl]sulfanyl)-1,3,4-thiadiazol-2-yl]acetamide (pH 8.0, 37°C, recombinant enzyme) [Ctenocephalides felis]; 0.0164 mM for N-(2-hydroxy-1,3-dioxo-2,3-dihydro-1H-inden-2-yl)benzamide (pH 8.0, 37°C, recombinant enzyme) [Mus musculus]; 0.0165 mM for 2-[(2-chloro-5-nitrobenzoyl)amino]-5-iodobenzoic acid (pH 8.0, 37°C, recombinant enzyme) [Ctenocephalides felis]; 0.0173 mM for 4,4'-[(4-hydroxyphenyl)methanediyl]bis(2-heptyl-5-methyl-2,4-dihydro-3H-pyrazol-3-one) (pH 8.0, 37°C, recombinant enzyme) [Ctenocephalides felis]; 0.0188 mM for 4,4'-[(4-hydroxyphenyl)methanediyl]bis(2-heptyl-5-methyl-2,4-dihydro-3H-pyrazol-3-one) (pH 8.0, 37°C, recombinant enzyme) [Drosophila melanogaster]; 0.0196 mM for 3,3'-(4H-1,2,4-triazole-3,5-diyl)bis(4-nitro-1,2,5-oxadiazole) (pH 8.0, 37°C, recombinant enzyme) [Ctenocephalides felis]; 0.0202 mM for 3-[(2E)-2-[1-(3,4-dimethoxyphenyl)ethylidene]hydrazinyl]benzoic acid (pH 8.0, 37°C, recombinant enzyme) [Rhipicephalus microplus]; 0.0209 mM for 4-nitro-1,6-dihydrobenzo[1,2-d:3,4-d']bis[1,2,3]triazole (pH 8.0, 37°C, recombinant enzyme) [Drosophila melanogaster]; 0.0209 mM for 2-(benzylsulfanyl)-3-(morpholin-4-yl)-2,3-dihydronaphthalene-1,4-dione (pH 8.0, 37°C, recombinant enzyme) [Mus musculus]; 0.0211 mM for 4-nitro-1,6-dihydrobenzo[1,2-d:3,4-d']bis[1,2,3]triazole (pH 8.0, 37°C, recombinant enzyme) [Ctenocephalides felis]; 0.0212 mM for 3,3'-(4H-1,2,4-triazole-3,5-diyl)bis(4-nitro-1,2,5-oxadiazole) (pH 8.0, 37°C, recombinant enzyme) [Drosophila melanogaster]; 0.0218 mM for 4,4'-(phenylmethanediyl)bis[2-(4-chlorophenyl)-5-methyl-2,4-dihydro-3H-pyrazol-3-one] (pH 8.0, 37°C, recombinant enzyme) [Ctenocephalides felis]; 0.0226 mM for 4,4'-[(4-hydroxyphenyl)methanediyl]bis(2-heptyl-5-methyl-2,4-dihydro-3H-pyrazol-3-one) (pH 8.0, 37°C, recombinant enzyme) [Rhipicephalus microplus]; 0.0244 mM for [(1,3-dioxo-1,3-dihydro-2H-isoindol-2-yl)oxy]acetic acid (pH 8.0, 37°C, recombinant enzyme) [Drosophila melanogaster]; 0.0257 mM for [(1,3-dioxo-1,3-dihydro-2H-isoindol-2-yl)oxy]acetic acid (pH 8.0, 37°C, recombinant enzyme) [Ctenocephalides felis]; 0.0266 mM for (4Z,7E)-N,N'-dihydroxy-2,2-dimethyl-5,6-dihydro-2H-benzimidazole-4,7-diimine (pH 8.0, 37°C, recombinant enzyme) [Mus musculus]; 0.0269 mM for 4,4'-(phenylmethanediyl)bis[2-(4-chlorophenyl)-5-methyl-2,4-dihydro-3H-pyrazol-3-one] (pH 8.0, 37°C, recombinant enzyme) [Drosophila melanogaster]; 0.0274 mM for (4Z,7E)-N,N'-dihydroxy-2,2-dimethyl-5,6-dihydro-2H-benzimidazole-4,7-diimine (pH 8.0, 37°C, recombinant enzyme) [Ctenocephalides felis]; 0.0284 mM for [(1,3-dioxo-1,3-dihydro-2H-isoindol-2-yl)oxy]acetic acid (pH 8.0, 37°C, recombinant enzyme) [Rhipicephalus microplus]
IC50: 0.0284 mM for 2-chloro-N-[5-([2-oxo-2-[(4-sulfamoylphenyl)amino]ethyl]sulfanyl)-1,3,4-thiadiazol-2-yl]acetamide (pH 8.0, 37°C, recombinant enzyme) [Drosophila melanogaster]; 0.03 mM for (4Z,7E)-N,N'-dihydroxy-2,2-dimethyl-5,6-dihydro-2H-benzimidazole-4,7-diimine (pH 8.0, 37°C, recombinant enzyme) [Drosophila melanogaster]; 0.0418 mM for (5Z)-2-amino-5-(2-nitrobenzylidene)-1,3-thiazol-4(5H)-one (pH 8.0, 37°C, recombinant enzyme) [Mus musculus]; 0.0558 mM for 5-[[5-hydroxy-3-methyl-1-(4-methylphenyl)-1H-pyrazol-4-yl]methylidene]-1,3-diphenyl-2-thioxodihydropyrimidine-4,6(1H,5H)-dione (pH 8.0, 37°C, recombinant enzyme) [Mus musculus]; 0.0591 mM for naphtho[2',3':4,5]imidazo[1,2-a]pyridine-6,11-dione (pH 8.0, 37°C, recombinant enzyme) [Mus musculus]; 0.0593 mM for 5-[[5-hydroxy-3-methyl-1-(4-methylphenyl)-1H-pyrazol-4-yl]methylidene]-1,3-diphenyl-2-thioxodihydropyrimidine-4,6(1H,5H)-dione (pH 8.0, 37°C, recombinant enzyme) [Mus musculus]; 0.065 mM for 4-nitro-1,6-dihydrobenzo[1,2-d:3,4-d']bis[1,2,3]triazole (pH 8.0, 37°C, recombinant enzyme) [Mus musculus]; 0.0714 mM for 2-[(2-chloro-5-nitrobenzoyl)amino]-5-iodobenzoic acid (pH 8.0, 37°C, recombinant enzyme) [Drosophila melanogaster]; 0.0777 mM for 2,4-bis[2-(4-hydroxyphenyl)propan-2-yl]phenol (pH 8.0, 37°C, recombinant enzyme) [Mus musculus]; 0.0845 mM for 2-[(2-chloro-5-nitrobenzoyl)amino]-5-iodobenzoic acid (pH 8.0, 37°C, recombinant enzyme) [Mus musculus]; 0.0912 mM for 4-nitro-7-[[(1-phenyl-1H-tetrazol-5-yl)sulfanyl]methyl]-2,1,3-benzothiadiazole (pH 8.0, 37°C, recombinant enzyme) [Ctenocephalides felis]; 0.0981 mM for 4-nitro-7-[[(1-phenyl-1H-tetrazol-5-yl)sulfanyl]methyl]-2,1,3-benzothiadiazole (pH 8.0, 37°C, recombinant enzyme) [Drosophila melanogaster]; 0.099 mM for 4,4'-(phenylmethanediyl)bis[2-(4-chlorophenyl)-5-methyl-2,4-dihydro-3H-pyrazol-3-one] (pH 8.0, 37°C, recombinant enzyme) [Rhipicephalus microplus]; 0.1 mM for 4-nitro-7-[[(1-phenyl-1H-tetrazol-5-yl)sulfanyl]methyl]-2,1,3-benzothiadiazole (above, pH 8.0, 37°C, recombinant enzyme) [Mus musculus]; 0.1 mM for 2,4-bis[2-(4-hydroxyphenyl)propan-2-yl]phenol (above, pH 8.0, 37°C, recombinant enzyme) [Mus musculus, Ctenocephalides felis, Drosophila melanogaster]; 0.1 mM for 3-[(2E)-2-[1-(3,4-dimethoxyphenyl)ethylidene]hydrazinyl]benzoic acid (above, pH 8.0, 37°C, recombinant enzyme) [Mus musculus, Ctenocephalides felis, Drosophila melanogaster]; 0.1 mM for [(1,3-dioxo-1,3-dihydro-2H-isoindol-2-yl)oxy]acetic acid (above, pH 8.0, 37°C, recombinant enzyme) [Mus musculus]; 0.1 mM for 2-chloro-N-[5-([2-oxo-2-[(4-sulfamoylphenyl)amino]ethyl]sulfanyl)-1,3,4-thiadiazol-2-yl]acetamide (above, pH 8.0, 37°C, recombinant enzyme) [Rhipicephalus microplus]; 0.1 mM for 9H-indeno[1,2-b][1,2,5]oxadiazolo[3,4-e]pyrazin-9-one (above, pH 8.0, 37°C, recombinant enzyme) [Mus musculus]; 0.1 mM for 2-[(2-chloro-5-nitrobenzoyl)amino]-5-iodobenzoic acid (above, pH 8.0, 37°C, recombinant enzyme) [Mus musculus, Rhipicephalus microplus]
KM: Michaelis-Menten kinetics [Mus musculus, Ctenocephalides felis, Rhipicephalus microplus, Drosophila melanogaster]; 5.4 mM for L-glutamate (pH 8.0, 37°C, recombinant enzyme) [Mus musculus]; 6.1 mM for L-glutamate (pH 8.0, 37°C, recombinant enzyme) [Mus musculus]; 8.8 mM for L-glutamate (pH 8.0, 37°C, recombinant enzyme) [Ctenocephalides felis]; 10.1 mM for L-glutamate (pH 8.0, 37°C, recombinant enzyme) [Drosophila melanogaster]
pH optimum: 8-8.5 (assay at) [Mus musculus, Ctenocephalides felis, Rhipicephalus microplus, Drosophila melanogaster]
Temperature optimum: 37 °C (assay at) [Mus musculus, Ctenocephalides felis, Rhipicephalus microplus, Drosophila melanogaster]
Cloning: gene gad, DNA and amino acid sequence determination and analysis, cloning in Escherichia coli strain DH5alpha, expression of His-tagged enzyme in Escherichia coli strain M15 [Ctenocephalides felis, Rhipicephalus microplus]; gene gad, expression of enzyme as maltose-bindig protein fusion protein in Escherichia coli strain TB1 [Drosophila melanogaster]; gene gad65, expression of the enzyme as maltose-bindig protein fusion protein in Escherichia coli strain TB1 [Mus musculus]; gene gad67, expression of the isozyme as maltose-bindig protein fusion protein in Escherichia coli strain TB1 [Mus musculus]
Names used: GAD [Ctenocephalides felis, Rhipicephalus microplus]; GAD1 [Drosophila melanogaster]; Gad56 [Mus musculus]; GAD67 [Mus musculus]; L-glutamate 1-carboxylyase [Mus musculus, Ctenocephalides felis, Rhipicephalus microplus, Drosophila melanogaster]

Park, H.; Ahn, J.; Lee, J.; Lee, H.; Kim, C.; Jung, J.K.; Lee, H.; Lee, E.G. Expression, immobilization and enzymatic properties of glutamate decarboxylase fused to a cellulose-binding domain (2012), Int. J. Mol. Sci., 13, 358-368.
Organisms: Escherichia coli
Natural substrates and products: L-glutamate -> 4-aminobutanoate + CO2
Cofactors: pyridoxal 5'-phosphate
Variants: immobilization of the cellulose binding domain-enzyme fusion protein on a crystalline cellulose resin, with binding capacity of 33 nmol CBD-GAD/g resin, the immobilized enzymes retains 60% of initial activiy after 10 uses
Subunits: x * 58000, recombinant His6-tagged fusion enzyme, SDS-PAGE
Molecular weight: 58000 Da (x * 58000, recombinant His6-tagged fusion enzyme, SDS-PAGE)
pH optimum: 4 (assay at)
Temperature optimum: 37 °C (assay at)
Cloning: gene gad, the enzyme is fused to the cellulose-binding domain and a linker of Trichoderma harzianum endoglucanase II, or S3N10 peptide replacing the native linker to prevent proteolytic cleavage, functional expression of the His6-tagged fusion construct in Escherichia coli strain BL21(DE3)
Purification: recombinant His6-tagged fusion enzyme from Escherichia coli strain BL21(DE3) by nickel affinity chromatography
Application: synthesis (the enzyme is a key component of 4-aminobutanoate production through an enzymatic process)
Names used: GAD

Kanwal, S.; Rastogi, R.; Incharoensakdi, A. Glutamate decarboxylase activity and gamma-aminobutyric acid content in Synechocystis sp. PCC 6803 under osmotic stress and different carbon sources (2014), J. Appl. Phycol., 26, 2327–2333.
Organisms: Synechocystis sp.
Protein: gene gad
Natural substrates and products: L-glutamate => 4-aminobutanoate + CO2
Cofactors: pyridoxal 5'-phosphate (dependent on)
Function: metabolism (the 4-aminobutanoate shunt pathway possesses three enzymes encoded by genes gad, gabT, and gabD. Among the three, GAD is the key cytosolic-located enzyme which catalyzes the irreversible decarboxylation of L-glutamate to produce 4-aminobutanoate)
Expression: up-regulated (4-aminobutanoate content is enhanced by osmotic stress induced by both sorbitol and NaCl up to 100 and 50 mM, respectively. D-Glucose is also corroborated by the increase in the levels of gad transcripts. GAD activity increases by fourfold when late log phase cells are grown mixotrophically for 24 h in medium containing 0.1% glucose as carbon source, whereas a nearly fivefold increase in 4-aminobutanoate content is observed under the same condition)
Localisation: cytosol
pH optimum: 5.8 (assay at)
Temperature optimum: 25 °C (assay at)
Cloning: gene gad, RT-PCR expression analysis
Names used: GAD

Thu Ho, N.A.; Hou, C.Y.; Kim, W.H.; Kang, T.J. Expanding the active pH range of Escherichia coli glutamate decarboxylase by breaking the cooperativeness (2013), J. Biosci. Bioeng., 115, 154-158.
Organisms: Escherichia coli
Natural substrates and products: L-glutamate -> 4-aminobutanoate + CO2
Cofactors: pyridoxal 5'-phosphate
KM: cooperativeness is kept intact by residues Glu89 and His465 in the cooperativity system of GAD
Variants: E89A (site-directed mutagenesis); E89A/H465A (site-directed mutagenesis, the double mutation not only brakes the cooperativity in the activity change but also yields a mutant enzyme that retains the activity at neutral pH. The resulting mutant enzyme, that is active at neutral pH, inhibits the cell growth in a glycerol medium by converting intracellular Glu into 4-aminobutanoate in an uncontrolled manner); E89Q (site-directed mutagenesis, double mutation Glu89Gln/DELTA452-466 strongly inhibits the cell growth and shows higher activity than mutant Glu89Gln/His465Ala); E89Q/H465A (site-directed mutagenesis, the double mutation not only brakes the cooperativity in the activity change but also yields a mutant enzyme that retains the activity at neutral pH. The resulting mutant enzyme, that is active at neutral pH, inhibits the cell growth in a glycerol medium by converting intracellular Glu into 4-aminobutanoate in an uncontrolled manner); H465A (site-directed mutagenesis); expanding the active pH range of the enzyme by breaking the cooperativeness; generation of a DELTA452-466 deletion mutant, the mutant can convert glycerol into 4-aminobutanoate with minimal growth inhibition to maximize its space-time yield. Double mutation Glu89Gln/DELTA452-466 strongly inhibits the cell growth and shows higher activity than mutant Glu89Gln/His465Ala
pH optimum: 7 (assay at)
Temperature optimum: 37 °C (assay at)
Cloning: gene gad, cloning in Escherichia coli strain DH5alpha, overexpression of His-tagged wild-type and mutant in Escherichia coli strain BL21(DE3)

Jun, C.; Joo, J.C.; Lee, J.H.; Kim, Y.H. Thermostabilization of glutamate decarboxylase B from Escherichia coli by structure-guided design of its pH-responsive N-terminal interdomain (2014), J. Biotechnol., 174, 22-28.
Organisms: Escherichia coli
Protein: gadB (P69910) (gene gadB)
Natural substrates and products: L-glutamate -> 4-aminobutanoate + CO2
Cofactors: pyridoxal 5'-phosphate
Metals and ions: Cl- (binding of chloride ions to the N-terminus could stabilizes the triple-helix bundle)
KM: 2.32 mM for L-glutamate (pH 4.6, 37°C, recombinant untagged wild-type enzyme); 20.31 mM for L-glutamate (pH 4.6, 37°C, recombinant C-terminally His-tagged wild-type enzyme); 25.09 mM for L-glutamate (pH 4.6, 37°C, recombinant deletion mutant GadBDELTA1-14); 26.02 mM for L-glutamate (pH 4.6, 37°C, recombinant mutant Q5D/V6I/T7E)
kcat: 59.26 s-1 for L-glutamate (pH 4.6, 37°C, recombinant C-terminally His-tagged wild-type enzyme); 73.35 s-1 for L-glutamate (pH 4.6, 37°C, recombinant deletion mutant GadBDELTA1-14); 75.41 s-1 for L-glutamate (pH 4.6, 37°C, recombinant mutant Q5D/V6I/T7E)
kcat/KM: 2.88 mM-1 s-1 for L-glutamate (pH 4.6, 37°C, recombinant mutant Q5D/V6I/T7E); 2.92 mM-1 s-1 for L-glutamate (pH 4.6, 37°C, recombinant C-terminally His-tagged wild-type enzyme and deletion mutant GadBDELTA1-14)
Function: the N-terminal fourteen residues (1-14) of homohexameric GadB forms a triple-helix bundle interdomain at acidic pH and contributes to the thermostability of GadB as the pH shifts from pH 7.6 to pH 4.6
Variants: improvement of the thermostability of GadB through structural optimization ofits N-terminal interdomain. Residues Gln5, Val6, and Thr7 are potential mutational target sites for the optimization of inter- and intra-molecular interactions of the triple-helix bundle. Generation of a deletion mutant of GadB lacking residues 1-14 at the N-terminus, GadBDELTA1-14; Q5D/V6I/T7E (site-directed mutagenesis the mutant shows higher thermostability and increased melting temperature compared to the wild-type, but shows no reduction of catalytic activity)
Subunits: homohexamer; homohexameric GadB forms a triple-helix bundle interdomain at acidic pH
pH optimum: 4.6 (assay at)
Temperature optimum: 37 °C (assay at)
Thermal stability: homohexameric GadB forms a triple-helix bundle interdomain at acidic pH and contributes to the thermostability of GadB; 55 °C (purified recombinant wild-type enzyme, without chloride ions, 10 min, 71% activity remaining at pH 4.6, 2% remaining at pH 8.0, the deletion mutant GadB DELTA1-14 exhibits similar thermostabilityat pH 4.6 and pH 8.0)
Cloning: gene gadB, expression of C-terminally His-tagged wild-type and mutant enzyme in Escherichia coli strain BL21(DE3), cloning in Escherichia coli strain DH5alpha
Purification: recombinant C-terminally His-tagged wild-type and mutant enzyme from Escherichia coli strain BL21(DE3) by affinity chromatography and ultrafiltration
Names used: GadB